MNXR116840: RXN-11301.c

Reaction: 2 Dec-PP-[beta-D-GlcNAc-(1->4)]-MurNAc-L-Ala-gamma-D-Glu-meso-DAP-D-Ala-D-Ala (MNXM12365) = (2Z,6Z,10Z,14Z,18Z,22Z,26Z,30Z,34E)-decaprenyl diphosphate (MNXM1371341) + H(+) (MNXM1) + a nascent peptidoglycan dimer (mycobacteria) (MNXM8241)
Mass and charge balanced.
Compounds:
- Dec-PP-[beta-D-GlcNAc-(1->4)]-MurNAc-L-Ala-gamma-D-Glu-meso-DAP-D-Ala-D-Ala (MNXM12365; metacycM:CPD-11998), C90H144N8O28P2, charge -4, SMILES CC(=O)N[C@H]1[C@H](O[C@H]2[C@H](O[C@H](C)C(=O)N[C@@H](C)C(=O)N[C@H](CCC(=O)N[C@@H](CCC[C@@H]([NH3+])C(=O)[O-])C(=O)N[C@H](C)C(=O)N[C@H](C)C(=O)[O-])C(=O)[O-])[C@@H](NC(C)=O)[C@@H](OP(=O)([O-])OP(=O)([O-])OC/C=C(/C)CC/C=C(/C)CC/C=C(/C)CC/C=C(/C)CC/C=C(/C)CC/C=C(/C)CC/C=C(/C)CC/C=C(\C)CC/C=C(\C)CCC=C(C)C)O[C@@H]2CO)O[C@H](CO)[C@@H](O)[C@@H]1O
- (2Z,6Z,10Z,14Z,18Z,22Z,26Z,30Z,34E)-decaprenyl diphosphate (MNXM1371341; chebi:87356), C50H81O7P2, charge -3, SMILES CC(C)=CCC/C(C)=C/CC/C(C)=C\CC/C(C)=C\CC/C(C)=C\CC/C(C)=C\CC/C(C)=C\CC/C(C)=C\CC/C(C)=C\CC/C(C)=C\COP(=O)([O-])OP(=O)([O-])[O-]
- H(+) (MNXM1; mnx:PROTON), H, charge 1, SMILES [H+]
- a nascent peptidoglycan dimer (mycobacteria) (MNXM8241; metacycM:CPD-12260), C130H206N16O49P2, charge -6, SMILES CC(=O)N[C@H]1[C@H](O[C@H]2[C@H](O[C@H](C)C(=O)N[C@@H](C)C(=O)N[C@H](CCC(=O)N[C@@H](CCC[C@@H]([NH3+])C(=O)[O-])C(=O)N[C@H](C)C(=O)N[C@H](C)C(=O)[O-])C(=O)[O-])[C@@H](NC(C)=O)[C@@H](OP(=O)([O-])OP(=O)([O-])OC/C=C(/C)CC/C=C(/C)CC/C=C(/C)CC/C=C(/C)CC/C=C(/C)CC/C=C(/C)CC/C=C(/C)CC/C=C(\C)CC/C=C(\C)CCC=C(C)C)O[C@@H]2CO)O[C@H](CO)[C@@H](O[C@@H]2O[C@H](CO)[C@@H](O[C@@H]3O[C@H](CO)[C@@H](O)[C@H](O)[C@H]3NC(C)=O)[C@H](O[C@H](C)C(=O)N[C@@H](C)C(=O)N[C@H](CCC(=O)N[C@@H](CCC[C@@H]([NH3+])C(=O)[O-])C(=O)N[C@H](C)C(=O)N[C@H](C)C(=O)[O-])C(=O)[O-])[C@H]2NC(C)=O)[C@@H]1O
EC numbers: 2.4.1; 2.4.1.129 (Transferred entry: 2.4.99.28)

The same reaction in each source database:
- MetaCyc RXN-11301: 2 Dec-PP-[beta-D-GlcNAc-(1->4)]-MurNAc-L-Ala-gamma-D-Glu-meso-DAP-D-Ala-D-Ala => H+ + a nascent peptidoglycan dimer (mycobacteria) + mono-trans,octa-cis-decaprenyl diphosphate
- ModelSEED rxn21617 (RXN-11301.c): 2 GlcNAc-(1->4)-MurNAc-pentapeptide-diphospho-decaprenol = (2Z,6Z,10Z,14Z,18Z,22Z,26Z,30Z,34E)-Decaprenyl diphosphate + [N-acetylglucosamine-N-acetylmuramoyl-L-alanyl-D-glutamyl-L-lysyl-D-alanyl-D-alanine]2 diphospho-decaprenyl
